LexA regulon
Vibrio cholerae O1 biovar eltor str. N16961, RegPrecise 3

Biological process: SOS response
Effector: DNA damage
Regulator family: LexA
Regulator locus tag: VC0092
Regulog: LexA - Vibrionales
Regulator type: Transcription factor
Regulation mode: repressor
Size: 21 genes in 17 operons
Method: comparative genomics reconstruction; positions are relative to the first gene's start codon

Regulated operons:
Operon lexA
  Sites: CACTGGATATACTCACAGTC at -45 (score 5); AACTGTATAAAAAGACAGGT at -25 (score 5.6)
  lexA (VC0092): SOS-response repressor and protease LexA (EC 3.4.21.88)
Operon recA-recX
  Site: CACTGTACAAATCAACAGTA at 69 (score 5.4)
  recA (VC0543): Recombinase A
  recX (VC0544): Regulatory protein RecX
Operon recN
  Sites: TACTGTATAAAGAAACAGTA at -66 (score 6); AACTGTTTAAACATACAGTA at -44 (score 6); TATTGGTTAATCATACAGGT at -26 (score 4.7)
  recN (VC0852): DNA repair protein RecN
Operon dinB
  Site: TACTGTTTATGTATACAGTA at -30 (score 5.8)
  dinB (VC2287): DNA polymerase IV (EC 2.7.7.7)
Operon topB
  Site: TACTGGTTAAATTTACAGTT at -84 (score 5.5)
  topB (VC2043): DNA topoisomerase III (EC 5.99.1.2)
Operon VC1191
  Site: TACTGTATTTACATACAGCA at -39 (score 5.8)
  VC1191: Superfamily II DNA and RNA helicase
Operon intIA
  Site: TACTGTACAAATAACCAGTT at -40 (score 5.9)
  intIA (VCA0291): Integron integrase IntI4
Operon VC1368
  Sites: AACTGTATTAAAAAACAGTA at -60 (score 5.8); TGCTGTAATTATGTACAGTG at -10 (score 4.7)
  VC1368: Conserved hypothetical protein
Operon recG
  Site: TCCTGTACAAAAACACAGCT at -65 (score 5)
  recG (VC2711): ATP-dependent DNA helicase RecG (EC 3.6.1.-)
Operon mutH
  Site: TACTGTTTATTGATCCATAC at -174 (score 4.1)
  mutH (VC0668): DNA mismatch repair endonuclease MutH
Operon rmuC
  Site: AACTGGACATTTATCCAGTG at -56 (score 5.5)
  rmuC (VC0082): DNA recombination protein RmuC
Operon ruvA-ruvB
  Site: TACTGGCTATCCATCCAGTT at -71 (score 5.2)
  ruvA (VC1846): Holliday junction DNA helicase RuvA
  ruvB (VC1845): Holliday junction DNA helicase RuvB
Operon uvrA
  Site: AACTGTTTTTTTATCCAGTA at -85 (score 5.7)
  uvrA (VC0394): Excinuclease ABC subunit A
Operon uvrD
  Site: TTATGTATAAATAACCAGTG at -28 (score 5.1)
  uvrD (VC0190): ATP-dependent DNA helicase II
Operon yebG
  Site: AACTGTATAAACAGCCAGTT at -49 (score 5.9)
  yebG (VC2326): SOS regulon DNA damage-inducible protein
Operon rstA-rstB
  Site: GGCTGTTTTTTTGTACATTA at -89 (score 4)
  rstA (VC1463): RstA phage-related replication protein
  rstB (VC1462): RstB phage-related integrase
Operon VC1454-VC1453
  Site: GGCTGTTTTTTTGTACATTA at -89 (score 4)
  VC1454: RstA phage-related replication protein
  VC1453: RstB phage-related integrase
